Organism: Homo sapiens

Receptors in cell-cell communication lists:
1. ATP12A (Potassium-transporting ATPase alpha chain 2): listed by MetaLinksDB; metabolite inhibition; score 969
2. ATP1A1 (Sodium/potassium-transporting ATPase subunit alpha-1): listed by MetaLinksDB; metabolite inhibition; score 800
3. ATP4A (Potassium-transporting ATPase alpha chain 1): listed by MetaLinksDB; metabolite inhibition; score 994; metabolite activation
4. NR1I2 (Nuclear receptor subfamily 1 group I member 2): listed by MetaLinksDB; metabolite activation; score 763; score 760

Ligand: Omeprazole